RHEA:35267: ethanol(in) = ethanol(out)

Left side:
- ethanol (inside): CHEBI:16236; formula C2H6O, charge 0; SMILES CCO
Right side:
- ethanol (outside): CHEBI:16236; formula C2H6O, charge 0; SMILES CCO
Reaction SMILES (left to right): CCO>>CCO
Status: approved, transport across a membrane, chemically balanced.
